Reaction: urate (MNXM1105965) [side 1] + H(+) (MNXM1) [side 2] + ADP (MNXM40333) [side 2] + phosphate (MNXM9) [side 2] = urate (MNXM1105965) [side 2] + ATP (MNXM3) [side 2] + H2O (WATER) [side 2]
Mass and charge balanced. Transport between compartments.
Compounds:
- urate (MNXM1105965; chebi:17775), C5H4N4O3, charge 0, SMILES O=C1NC(=O)C2=C(N1)NC(=O)N2
- H(+) (MNXM1; mnx:PROTON), H, charge 1, SMILES [H+]
- ADP (MNXM40333; chebi:456216), C10H12N5O10P2, charge -3, SMILES NC1=NC=NC2=C1N=CN2[C@@H]1O[C@H](COP(=O)([O-])OP(=O)([O-])[O-])[C@@H](O)[C@H]1O
- phosphate (MNXM9; chebi:43474), HO4P, charge -2, SMILES [H]OP(=O)([O-])[O-]
- ATP (MNXM3; chebi:30616), C10H12N5O13P3, charge -4, SMILES NC1=NC=NC2=C1N=CN2[C@@H]1O[C@H](COP(=O)([O-])OP(=O)([O-])OP(=O)([O-])[O-])[C@@H](O)[C@H]1O
- H2O (WATER; mnx:WATER), H2O, charge 0, SMILES [H]O[H]

The same reaction in each source database:
- BiGG: ADP C10H12N5O10P2 [cytosol] + H+ [cytosol] + Phosphate [cytosol] + Urate C5H4N4O3 [extracellular] = ATP C10H12N5O13P3 [cytosol] + H2O H2O [cytosol] + Urate C5H4N4O3 [cytosol]
- VMH: Water [cytosol] + ATP [cytosol] + Urate [cytosol] => h [cytosol] + ADP [cytosol] + hydrogenphosphate [cytosol] + Urate [extracellular]

Names: ATP-binding Cassette (ABC)
EC numbers: 3.A.1.208.7
Source identifiers: BiGG r1536, VMH r1536
MetaNetX MNXR105504
